# cell division protein ZapB
KEGG ortholog K09892
Symbol: zapB

[Functional classification]
  KEGG Orthology (KO) > Brite Hierarchies > Protein families: genetic information processing > Chromosome and associated proteins
  Chromosome and associated proteins > Prokaryotic type > Chromosome partitioning proteins > Divisome proteins

[Genes in model organisms]
  Escherichia coli K-12 MG1655: zapB
  Pseudomonas aeruginosa PAO1: PA5226

[Cross-references]
  COG: COG3074

[References]
  Galli E and Gerdes K. Spatial resolution of two bacterial cell division proteins: ZapA recruits ZapB to the inner face of the Z-ring. Mol Microbiol 76:1514-26 (2010) doi:10.1111/j.1365-2958.2010.07183.x
  Ebersbach G et al. Novel coiled-coil cell division factor ZapB stimulates Z ring assembly and cell division. Mol Microbiol 68:720-35 (2008) doi:10.1111/j.1365-2958.2008.06190.x
